EC 4.2.1.9: dihydroxy-acid dehydratase (part 1 of 2)

Reaction catalysed:
- (2R)-2,3-dihydroxy-3-methylbutanoate = 3-methyl-2-oxobutanoate + H2O
Class: Lyases (EC 4.-.-.-) > Carbon-oxygen lyases (EC 4.2.-.-) > Hydro-lyases (EC 4.2.1.-)
Rhea reactions: (2R)-2,3-dihydroxy-3-methylbutanoate = 3-methyl-2-oxobutanoate + H2O (RHEA:24809); (2R,3R)-2,3-dihydroxy-3-methylpentanoate = (S)-3-methyl-2-oxopentanoate + H2O (RHEA:27694)
Cofactors recorded on its proteins: [2Fe-2S] cluster (584), Mg(2+) (584)
Pathways recorded on its proteins:
- Amino-acid biosynthesis; L-isoleucine biosynthesis; L-isoleucine from 2-oxobutanoate (584)
- Amino-acid biosynthesis; L-valine biosynthesis; L-valine from pyruvate (584)

Swiss-Prot proteins (584 in 566 organisms):
- Acaryochloris marina (strain MBIC 11017): ilvD (B0CEN4)
- Acetivibrio thermocellus (strain ATCC 27405 / DSM 1237 / JCM 9322 / NBRC 103400 / NCIMB 10682 / NRRL B-4536 / VPI 7372) (Clostridium thermocellum): ilvD (A3DIY3)
- Acidiphilium cryptum (strain JF-5): ilvD (A5FXD0)
- Acidothermus cellulolyticus (strain ATCC 43068 / DSM 8971 / 11B): ilvD (A0LSR8)
- Acinetobacter baumannii (strain AB0057): ilvD (B7I2C2)
- Acinetobacter baumannii (strain AB307-0294): ilvD (B7GUZ8)
- Acinetobacter baumannii (strain ACICU): ilvD (B2I2H6)
- Acinetobacter baumannii (strain ATCC 17978 / DSM 105126 / CIP 53.77 / LMG 1025 / NCDC KC755 / 5377): ilvD (A3MAA0)
- Acinetobacter baumannii (strain AYE): ilvD (B0VAE1)
- Acinetobacter baumannii (strain SDF): ilvD (B0VQ11)
- Acinetobacter baylyi (strain ATCC 33305 / BD413 / ADP1): ilvD1 (Q6FCR9), ilvD2 (Q6F6Q0)
- Actinobacillus pleuropneumoniae serotype 3 (strain JL03): ilvD (B0BS03)
- Actinobacillus pleuropneumoniae serotype 5b (strain L20): ilvD (A3MYG9)
- Actinobacillus pleuropneumoniae serotype 7 (strain AP76): ilvD (B3GZT6)
- Actinobacillus succinogenes (strain ATCC 55618 / DSM 22257 / CCUG 43843 / 130Z): ilvD (A6VLE6)
- Aeromonas hydrophila subsp. hydrophila (strain ATCC 7966 / DSM 30187 / BCRC 13018 / CCUG 14551 / JCM 1027 / KCTC 2358 / NCIMB 9240 / NCTC 8049): ilvD (A0KQS4)
- Aeromonas salmonicida (strain A449): ilvD (A4SHE9)
- Aeropyrum pernix (strain ATCC 700893 / DSM 11879 / JCM 9820 / NBRC 100138 / K1): ilvD (Q9YG88)
- Agathobacter rectalis (strain ATCC 33656 / DSM 3377 / JCM 17463 / KCTC 5835 / VPI 0990) (Eubacterium rectale): ilvD (C4ZAW6)
- Agrobacterium fabrum (strain C58 / ATCC 33970) (Agrobacterium tumefaciens (strain C58)): ilvD (Q8UE43)
- Akkermansia muciniphila (strain ATCC BAA-835 / DSM 22959 / JCM 33894 / BCRC 81048 / CCUG 64013 / CIP 107961 / Muc): ilvD (B2UR52)
- Albidiferax ferrireducens (strain ATCC BAA-621 / DSM 15236 / T118) (Rhodoferax ferrireducens): ilvD (Q21X56)
- Aliarcobacter butzleri (strain RM4018) (Arcobacter butzleri): ilvD (A8EWJ4)
- Aliivibrio fischeri (strain ATCC 700601 / ES114) (Vibrio fischeri): ilvD (Q5E1P2)
- Aliivibrio fischeri (strain MJ11) (Vibrio fischeri): ilvD (B5FCY6)
- Anaeromyxobacter dehalogenans (strain 2CP-C): ilvD (Q2IH17)
- Anaeromyxobacter dehalogenans (strain ATCC BAA-258 / DSM 21875 / 2CP-1): ilvD (B8JAT1)
- Anaeromyxobacter sp. (strain Fw109-5): ilvD (A7HIA1)
- Anaeromyxobacter sp. (strain K): ilvD (B4UI29)
- Aquifex aeolicus (strain VF5): ilvD (O67009)
- Arabidopsis thaliana (Mouse-ear cress): DHAD (Q9LIR4)
- Archaeoglobus fulgidus (strain ATCC 49558 / DSM 4304 / JCM 9628 / NBRC 100126 / VC-16): ilvD (O29248)
- Aromatoleum aromaticum (strain DSM 19018 / LMG 30748 / EbN1) (Azoarcus sp. (strain EbN1)): ilvD1 (Q5P8J4), ilvD2 (Q5P6F1), ilvD3 (Q5NY71)
- Arthrobacter sp. (strain FB24): ilvD (A0JXZ9)
- Aspergillus fumigatus (strain ATCC MYA-4609 / CBS 101355 / FGSC A1100 / Af293) (Neosartorya fumigata): ilvC (Q4X099)
- Aspergillus terreus (strain NIH 2624 / FGSC A1156): astD (Q0CPG9)
- Azoarcus olearius: ilvD (A1K344)
- Azobacteroides pseudotrichonymphae genomovar. CFP2: ilvD (B6YQV1)
- Azorhizobium caulinodans (strain ATCC 43989 / DSM 5975 / JCM 20966 / LMG 6465 / NBRC 14845 / NCIMB 13405 / ORS 571): ilvD (A8IES7)
- Azotobacter vinelandii (strain DJ / ATCC BAA-1303): ilvD (C1DI94)
- Bacillus anthracis: ilvD (Q81S26)
- Bacillus anthracis (strain A0248): ilvD (C3P6S2)
- Bacillus anthracis (strain CDC 684 / NRRL 3495): ilvD (C3L6P6)
- Bacillus cereus (strain 03BB102): ilvD (C1EPL6)
- Bacillus cereus (strain AH187): ilvD (B7HMM7)
- Bacillus cereus (strain AH820): ilvD (B7JJG8)
- Bacillus cereus (strain ATCC 10987 / NRS 248): ilvD (Q9XBI3)
- Bacillus cereus (strain ATCC 14579 / DSM 31 / CCUG 7414 / JCM 2152 / NBRC 15305 / NCIMB 9373 / NCTC 2599 / NRRL B-3711): ilvD (Q81F26)
- Bacillus cereus (strain B4264): ilvD (B7HIP0)
- Bacillus cereus (strain G9842): ilvD (B7IS44)
- Bacillus cereus (strain Q1): ilvD (B9IX72)
- Bacillus cereus (strain ZK / E33L): ilvD (Q63CV3)
- Bacillus cytotoxicus (strain DSM 22905 / CIP 110041 / 391-98 / NVH 391-98): ilvD (A7GNQ7)
- Bacillus licheniformis (strain ATCC 14580 / DSM 13 / JCM 2505 / CCUG 7422 / NBRC 12200 / NCIMB 9375 / NCTC 10341 / NRRL NRS-1264 / Gibson 46): ilvD (Q65IB0)
- Bacillus mycoides (strain KBAB4) (Bacillus weihenstephanensis): ilvD (A9VPN7)
- Bacillus pumilus (strain SAFR-032): ilvD (A8FEC5)
- Bacillus subtilis (strain 168): ilvD (P51785)
- Bacillus thuringiensis (strain Al Hakam): ilvD (A0RCL3)
- Bacillus thuringiensis subsp. konkukian (strain 97-27): ilvD (Q6HKA0)
- Bacillus velezensis (strain DSM 23117 / BGSC 10A6 / LMG 26770 / FZB42) (Bacillus amyloliquefaciens subsp. plantarum): ilvD (A7Z5T7)
- Bacteroides fragilis (strain ATCC 25285 / DSM 2151 / CCUG 4856 / JCM 11019 / LMG 10263 / NCTC 9343 / Onslow / VPI 2553 / EN-2): ilvD (Q5L9I8)
- Bacteroides fragilis (strain YCH46): ilvD (Q64PS6)
- Bacteroides thetaiotaomicron (strain ATCC 29148 / DSM 2079 / JCM 5827 / CCUG 10774 / NCTC 10582 / VPI-5482 / E50): ilvD (Q8A608)
- Bartonella henselae (strain ATCC 49882 / DSM 28221 / CCUG 30454 / Houston 1) (Rochalimaea henselae): ilvD (Q6G543)
- Bartonella tribocorum (strain DSM 28219 / CCUG 45778 / CIP 105476 / IBS 506): ilvD (A9ILS3)
- Beijerinckia indica subsp. indica (strain ATCC 9039 / DSM 1715 / NCIMB 8712): ilvD (B2IJH6)
- Bifidobacterium adolescentis (strain ATCC 15703 / DSM 20083 / NCTC 11814 / E194a): ilvD (A1A0T7)
- Bifidobacterium longum (strain NCC 2705): ilvD (Q8G3H2)
- Bifidobacterium longum subsp. infantis (strain ATCC 15697 / DSM 20088 / JCM 1222 / NCTC 11817 / S12): ilvD (B7GUP9)
- Blochmanniella floridana: ilvD (Q7VRL8)
- Blochmanniella pennsylvanica (strain BPEN): ilvD (Q491Z0)
- Bordetella avium (strain 197N): ilvD (Q2KZT7)
- Bordetella bronchiseptica (strain ATCC BAA-588 / NCTC 13252 / RB50) (Alcaligenes bronchisepticus): ilvD1 (Q7WQA2), ilvD2 (Q7WJP7), ilvD3 (Q7WFQ5)
- Bordetella parapertussis (strain 12822 / ATCC BAA-587 / NCTC 13253): ilvD1 (Q7WC98), ilvD2 (Q7W497)
- Bordetella pertussis (strain Tohama I / ATCC BAA-589 / NCTC 13251): ilvD1 (Q7W069), ilvD2 (Q7VUN6)
- Bradyrhizobium diazoefficiens (strain JCM 10833 / BCRC 13528 / IAM 13628 / NBRC 14792 / USDA 110): ilvD1 (Q89LK8), ilvD2 (Q89KY5), ilvD3 (Q89HA2)
- Brucella abortus (strain 2308): ilvD (Q2YNW9)
- Brucella abortus (strain S19): ilvD (B2S7Z5)
- Brucella abortus biovar 1 (strain 9-941): ilvD (Q57FS2)
- Brucella anthropi (strain ATCC 49188 / DSM 6882 / CCUG 24695 / JCM 21032 / LMG 3331 / NBRC 15819 / NCTC 12168 / Alc 37) (Ochrobactrum anthropi): ilvD (A6WV39)
- Brucella canis (strain ATCC 23365 / NCTC 10854 / RM-666): ilvD (A9M6V2)
- Brucella melitensis biotype 1 (strain ATCC 23456 / CCUG 17765 / NCTC 10094 / 16M): ilvD (Q8YEN0)
- Brucella melitensis biotype 2 (strain ATCC 23457): ilvD (C0RGF9)
- Brucella ovis (strain ATCC 25840 / 63/290 / NCTC 10512): ilvD (A5VN43)
- Brucella suis (strain ATCC 23445 / NCTC 10510): ilvD (B0CIL1)
- Brucella suis biovar 1 (strain 1330): ilvD (Q8G353)
- Buchnera aphidicola subsp. Acyrthosiphon pisum (strain 5A): ilvD (B8D8F8)
- Buchnera aphidicola subsp. Acyrthosiphon pisum (strain APS) (Acyrthosiphon pisum symbiotic bacterium): ilvD (P57656)
- Buchnera aphidicola subsp. Acyrthosiphon pisum (strain Tuc7): ilvD (B8D8B5)
- Buchnera aphidicola subsp. Baizongia pistaciae (strain Bp): ilvD (P59426)
- Buchnera aphidicola subsp. Cinara cedri (strain Cc): ilvD (Q056W3)
- Buchnera aphidicola subsp. Diuraphis noxia: ilvD (Q9RQ56)
- Buchnera aphidicola subsp. Melaphis rhois: ilvD (Q9RQ48)
- Buchnera aphidicola subsp. Schizaphis graminum (strain Sg): ilvD (O51887)
- Buchnera aphidicola subsp. Schlechtendalia chinensis: ilvD (Q9RQ52)
- Burkholderia lata (strain ATCC 17760 / DSM 23089 / LMG 22485 / NCIMB 9086 / R18194 / 383): ilvD1 (Q394V3), ilvD2 (Q39DS9)
- Burkholderia mallei (strain ATCC 23344): ilvD (Q62LG7)
- Burkholderia mallei (strain NCTC 10229): ilvD (A2SAC7)
- Burkholderia mallei (strain NCTC 10247): ilvD (A3MLQ5)
- Burkholderia mallei (strain SAVP1): ilvD (A1V5Z0)
- Burkholderia pseudomallei (strain 1106a): ilvD (A3NSI6)
- Burkholderia pseudomallei (strain 1710b): ilvD (Q3JV12)
- Burkholderia pseudomallei (strain 668): ilvD (A3N6U9)
- Burkholderia pseudomallei (strain K96243): ilvD (Q63WB9)
- Burkholderia thailandensis (strain ATCC 700388 / DSM 13276 / CCUG 48851 / CIP 106301 / E264): ilvD (Q2T0B6)
- Burkholderia vietnamiensis (strain G4 / LMG 22486) (Burkholderia cepacia (strain R1808)): ilvD (A4JN03)
- Caldanaerobacter subterraneus subsp. tengcongensis (strain DSM 15242 / JCM 11007 / NBRC 100824 / MB4) (Thermoanaerobacter tengcongensis): ilvD (Q8RDJ9)
- Caldicellulosiruptor bescii (strain ATCC BAA-1888 / DSM 6725 / KCTC 15123 / Z-1320) (Anaerocellum thermophilum): ilvD (B9MPM8)
- Caldicellulosiruptor saccharolyticus (strain ATCC 43494 / DSM 8903 / Tp8T 6331): ilvD (A4XHR9)
- Campylobacter curvus (strain 525.92): ilvD (A7GVT2)
- Campylobacter fetus subsp. fetus (strain 82-40): ilvD (A0RRN7)
- Campylobacter hominis (strain ATCC BAA-381 / DSM 21671 / CCUG 45161 / LMG 19568 / NCTC 13146 / CH001A): ilvD (A7I439)
- Campylobacter jejuni (strain RM1221): ilvD (Q5HXE4)
- Campylobacter jejuni subsp. doylei (strain ATCC BAA-1458 / RM4099 / 269.97): ilvD (A7H1A6)
- Campylobacter jejuni subsp. jejuni serotype O:2 (strain ATCC 700819 / NCTC 11168): ilvD (Q9PJ98)
- Campylobacter jejuni subsp. jejuni serotype O:23/36 (strain 81-176): ilvD (A1VX91)
- Campylobacter jejuni subsp. jejuni serotype O:6 (strain 81116 / NCTC 11828): ilvD (A8FJH6)
- Campylobacter lari (strain RM2100 / D67 / ATCC BAA-1060): ilvD (B9KE56)
- Carboxydothermus hydrogenoformans (strain ATCC BAA-161 / DSM 6008 / Z-2901): ilvD (Q3AER0)
- Caulobacter vibrioides (strain ATCC 19089 / CIP 103742 / CB 15) (Caulobacter crescentus): ilvD (P55186)
- Caulobacter vibrioides (strain NA1000 / CB15N) (Caulobacter crescentus): ilvD (B8H367)
- Cellvibrio japonicus (strain Ueda107) (Pseudomonas fluorescens subsp. cellulosa): ilvD (B3PIW6)
- Cereibacter sphaeroides (strain ATCC 17023 / DSM 158 / JCM 6121 / CCUG 31486 / LMG 2827 / NBRC 12203 / NCIMB 8253 / ATH 2.4.1.) (Rhodobacter sphaeroides): ilvD (Q3IXP4)
- Cereibacter sphaeroides (strain ATCC 17029 / ATH 2.4.9) (Rhodobacter sphaeroides): ilvD (A3PRB5)
- Chlorobaculum parvum (strain DSM 263 / NCIMB 8327) (Chlorobium vibrioforme subsp. thiosulfatophilum): ilvD (B3QMA2)
- Chlorobaculum tepidum (strain ATCC 49652 / DSM 12025 / NBRC 103806 / TLS) (Chlorobium tepidum): ilvD (Q8KER4)
- Chlorobium chlorochromatii (strain CaD3): ilvD (Q3APB9)
- Chlorobium limicola (strain DSM 245 / NBRC 103803 / 6330): ilvD (B3EHP3)
- Chlorobium luteolum (strain DSM 273 / BCRC 81028 / 2530) (Pelodictyon luteolum): ilvD (Q3B589)
- Chlorobium phaeobacteroides (strain DSM 266 / SMG 266 / 2430): ilvD (A1BES8)
- Chlorobium phaeovibrioides (strain DSM 265 / 1930) (Prosthecochloris vibrioformis (strain DSM 265)): ilvD (A4SFC2)
- Chloroflexus aggregans (strain MD-66 / DSM 9485): ilvD (B8G762)
- Chloroflexus aurantiacus (strain ATCC 29364 / DSM 637 / Y-400-fl): ilvD (B9LM83)
- Chloroflexus aurantiacus (strain ATCC 29366 / DSM 635 / J-10-fl): ilvD (A9WF68)
- Chloroherpeton thalassium (strain ATCC 35110 / GB-78): ilvD (B3QSP3)
- Chromobacterium violaceum (strain ATCC 12472 / DSM 30191 / JCM 1249 / CCUG 213 / NBRC 12614 / NCIMB 9131 / NCTC 9757 / MK): ilvD (Q7NYJ7)
- Chromohalobacter israelensis (strain ATCC BAA-138 / DSM 3043 / CIP 106854 / NCIMB 13768 / 1H11) (Chromohalobacter salexigens): ilvD (Q1QU47)
- Citrifermentans bemidjiense (strain ATCC BAA-1014 / DSM 16622 / JCM 12645 / Bem) (Geobacter bemidjiensis): ilvD (B5EHV2)
- Clavibacter michiganensis subsp. michiganensis (strain NCPPB 382): ilvD (A5CPY3)
- Clavibacter sepedonicus (Clavibacter michiganensis subsp. sepedonicus): ilvD (B0RIN3)
- Clostridium acetobutylicum (strain ATCC 824 / DSM 792 / JCM 1419 / IAM 19013 / LMG 5710 / NBRC 13948 / NRRL B-527 / VKM B-1787 / 2291 / W): ilvD (Q97EE3)
- Clostridium beijerinckii (strain ATCC 51743 / NCIMB 8052) (Clostridium acetobutylicum): ilvD (A6LTK6)
- Clostridium botulinum (strain Alaska E43 / Type E3): ilvD (B2UYT6)
- Clostridium botulinum (strain Eklund 17B / Type B): ilvD (B2TIR2)
- Clostridium kluyveri (strain ATCC 8527 / DSM 555 / NBRC 12016 / NCIMB 10680 / K1): ilvD (A5N8V4)
- Clostridium kluyveri (strain NBRC 12016): ilvD (B9E299)
- Clostridium novyi (strain NT): ilvD (A0Q0E8)
- Clostridium pasteurianum: ilvD (P31959)
- Colwellia psychrerythraea (strain 34H / ATCC BAA-681) (Vibrio psychroerythus): ilvD (Q47UN7)
- Corynebacterium aurimucosum (strain ATCC 700975 / DSM 44827 / CIP 107346 / CN-1) (Corynebacterium nigricans): ilvD (C3PFW7)
- Corynebacterium diphtheriae (strain ATCC 700971 / NCTC 13129 / Biotype gravis): ilvD (Q6NHN6)
- Corynebacterium efficiens (strain DSM 44549 / YS-314 / AJ 12310 / JCM 11189 / NBRC 100395): ilvD1 (Q8FPX6), ilvD2 (Q8FMR1)
- Corynebacterium glutamicum (strain ATCC 13032 / DSM 20300 / JCM 1318 / BCRC 11384 / CCUG 27702 / LMG 3730 / NBRC 12168 / NCIMB 10025 / NRRL B-2784 / 534): ilvD (Q8NQZ9)
- Corynebacterium glutamicum (strain R): ilvD (A4QDM9)
- Corynebacterium jeikeium (strain K411): ilvD (Q4JUN3)
- Corynebacterium kroppenstedtii (strain DSM 44385 / JCM 11950 / CIP 105744 / CCUG 35717): ilvD (C4LJI1)
- Crocosphaera subtropica (strain ATCC 51142 / BH68) (Cyanothece sp. (strain ATCC 51142)): ilvD (B1WTN3)
- Cupriavidus pinatubonensis (strain JMP 134 / LMG 1197) (Cupriavidus necator (strain JMP 134)): ilvD1 (Q475B2), ilvD2 (Q46YI9)
- Cytophaga hutchinsonii (strain ATCC 33406 / DSM 1761 / CIP 103989 / NBRC 15051 / NCIMB 9469 / D465): ilvD (Q11NN5)
- Dechloromonas aromatica (strain RCB): ilvD (Q47JC0)
- Dehalococcoides mccartyi (strain ATCC BAA-2100 / JCM 16839 / KCTC 5957 / BAV1): ilvD (A5FR35)
- Dehalococcoides mccartyi (strain ATCC BAA-2266 / KCTC 15142 / 195) (Dehalococcoides ethenogenes (strain 195)): ilvD (Q3Z888)
- Dehalococcoides mccartyi (strain CBDB1): ilvD (Q3ZXH9)
- Deinococcus geothermalis (strain DSM 11300 / CIP 105573 / AG-3a): ilvD (Q1IYZ8)
- Deinococcus radiodurans (strain ATCC 13939 / DSM 20539 / JCM 16871 / CCUG 27074 / LMG 4051 / NBRC 15346 / NCIMB 9279 / VKM B-1422 / R1): ilvD (Q9RV97)
- Desulfatibacillum aliphaticivorans: ilvD (B8FHH7)
- Desulfitobacterium hafniense (strain DSM 10664 / DCB-2): ilvD (B8FU95)
- Desulforudis audaxviator (strain MP104C): ilvD (B1I250)
- Desulfosudis oleivorans (strain DSM 6200 / JCM 39069 / Hxd3) (Desulfococcus oleovorans): ilvD (A8ZTQ7)
- Dinoroseobacter shibae (strain DSM 16493 / NCIMB 14021 / DFL 12): ilvD (A8LKN5)
- Ectopseudomonas mendocina (strain ymp) (Pseudomonas mendocina): ilvD (A4Y036)
- Edwardsiella ictaluri (strain 93-146): ilvD (C5BBA5)
- Endomicrobium trichonymphae: ilvD (B1GYS7)
- Enterobacter sp. (strain 638): ilvD (A4WG37)
- Erwinia tasmaniensis (strain DSM 17950 / CFBP 7177 / CIP 109463 / NCPPB 4357 / Et1/99): ilvD (B2VI72)
- Escherichia coli (strain 55989 / EAEC): ilvD (B7L8B3)
- Escherichia coli (strain ATCC 8739 / DSM 1576 / NBRC 3972 / NCIMB 8545 / WDCM 00012 / Crooks): ilvD (B1IWX5)
- Escherichia coli (strain K12 / MC4100 / BW2952): ilvD (C4ZZ41)
- Escherichia coli (strain K12): ilvD (P05791)
- Escherichia coli (strain SE11): ilvD (B6I4A8)
- Escherichia coli (strain SMS-3-5 / SECEC): ilvD (B1LLU6)
- Escherichia coli (strain UTI89 / UPEC): ilvD (Q1R4G6)
- Escherichia coli O127:H6 (strain E2348/69 / EPEC): ilvD (B7UMM8)
- Escherichia coli O139:H28 (strain E24377A / ETEC): ilvD (A7ZTX3)
- Escherichia coli O157:H7: ilvD (Q8XAV1)
- Escherichia coli O157:H7 (strain EC4115 / EHEC): ilvD (B5YY20)
- Escherichia coli O17:K52:H18 (strain UMN026 / ExPEC): ilvD (B7NF78)
- Escherichia coli O1:K1 / APEC: ilvD (A1AHU3)
- Escherichia coli O45:K1 (strain S88 / ExPEC): ilvD (B7MGI3)
- Escherichia coli O6:H1 (strain CFT073 / ATCC 700928 / UPEC): ilvD (Q8FBR5)
- Escherichia coli O6:K15:H31 (strain 536 / UPEC): ilvD (Q0TAU9)
- Escherichia coli O7:K1 (strain IAI39 / ExPEC): ilvD (B7NU26)
- Escherichia coli O8 (strain IAI1): ilvD (B7M5B9)
- Escherichia coli O81 (strain ED1a): ilvD (B7N266)
- Escherichia coli O9:H4 (strain HS): ilvD (A8A6M7)
- Escherichia fergusonii (strain ATCC 35469 / DSM 13698 / CCUG 18766 / IAM 14443 / JCM 21226 / LMG 7866 / NBRC 102419 / NCTC 12128 / CDC 0568-73): ilvD (B7LU82)
- Flavobacterium psychrophilum (strain ATCC 49511 / DSM 21280 / CIP 103535 / JIP02/86): ilvD (A6GWT7)
- Francisella philomiragia subsp. philomiragia (strain ATCC 25017 / CCUG 19701 / FSC 153 / O#319-036): ilvD (B0TZC0)
- Francisella tularensis subsp. mediasiatica (strain FSC147): ilvD (B2SH83)
- Francisella tularensis subsp. novicida (strain ATCC 15482 / CCUG 33449 / U112): ilvD (A0Q6R5)
- Francisella tularensis subsp. tularensis (strain FSC 198): ilvD (Q14II4)
- Francisella tularensis subsp. tularensis (strain SCHU S4 / Schu 4): ilvD (Q5NH32)
- Francisella tularensis subsp. tularensis (strain WY96-3418): ilvD (A4IYA1)
- Frankia casuarinae (strain DSM 45818 / CECT 9043 / HFP020203 / CcI3): ilvD (Q2J4D1)
- Geobacillus kaustophilus (strain HTA426): ilvD (Q5KYA5)
- Geobacter metallireducens (strain ATCC 53774 / DSM 7210 / GS-15): ilvD (Q39W79)
- Geobacter sp. (strain M21): ilvD (C6E521)
- Geobacter sulfurreducens (strain ATCC 51573 / DSM 12127 / PCA): ilvD (Q74BW7)
- Geotalea daltonii (strain DSM 22248 / JCM 15807 / FRC-32) (Geobacter daltonii): ilvD (B9M5B4)
- Geotalea uraniireducens (strain Rf4) (Geobacter uraniireducens): ilvD (A5G7V6)
- Gillisella ampelina (strain ATCC BAA-846 / DSM 112012 / S4) (Agrobacterium vitis): ilvD (B9JWU3)
- Glaesserella parasuis serovar 5 (strain SH0165) (Haemophilus parasuis): ilvD (B8F506)
- Gloeobacter violaceus (strain ATCC 29082 / PCC 7421): ilvD (Q7NGK1)
- Gluconobacter oxydans (strain 621H) (Gluconobacter suboxydans): ilvD (Q5FN26)
- Granulibacter bethesdensis (strain ATCC BAA-1260 / CGDNIH1): ilvD (Q0BQR6)
- Haemophilus influenzae (strain 86-028NP): ilvD (Q4QMF8)
- Haemophilus influenzae (strain ATCC 51907 / DSM 11121 / KW20 / Rd): ilvD (P44851)
- Haemophilus influenzae (strain PittEE): ilvD (A5UDY7)
- Haemophilus influenzae (strain PittGG): ilvD (A5UHP2)
- Hahella chejuensis (strain KCTC 2396): ilvD (Q2SA20)
- Halalkalibacterium halodurans (strain ATCC BAA-125 / DSM 18197 / FERM 7344 / JCM 9153 / C-125) (Bacillus halodurans): ilvD (Q9K8E4)
- Haloarcula marismortui (strain ATCC 43049 / DSM 3752 / JCM 8966 / VKM B-1809) (Halobacterium marismortui): ilvD (Q5V545)
- Halorhodospira halophila (strain DSM 244 / SL1) (Ectothiorhodospira halophila (strain DSM 244 / SL1)): ilvD (A1WTG1)
- Halothermothrix orenii (strain H 168 / OCM 544 / DSM 9562): ilvD (B8CX17)
- Helicobacter hepaticus (strain ATCC 51449 / 3B1): ilvD (Q7VHW3)
- Herminiimonas arsenicoxydans: ilvD (A4G341)
- Histophilus somni (strain 129Pt) (Haemophilus somnus): ilvD (Q0I1F1)
- Histophilus somni (strain 2336) (Haemophilus somnus): ilvD (B0UW18)
- Hydrogenobaculum sp. (strain Y04AAS1): ilvD (B4U6Z8)
- Hydrogenovibrio crunogenus (strain DSM 25203 / XCL-2) (Thiomicrospira crunogena): ilvD (Q31I28)
- Hyphomonas neptunium (strain ATCC 15444): ilvD (Q0C2B5)
- Ignicoccus hospitalis (strain KIN4/I / DSM 18386 / JCM 14125): ilvD (A8AB39)
- Janthinobacterium sp. (strain Marseille) (Minibacterium massiliensis): ilvD (A6SVP5)
- Klebsiella pneumoniae subsp. pneumoniae (strain ATCC 700721 / MGH 78578): ilvD (A6TGF8)
- Klebsiella variicola (strain 342) (Klebsiella pneumoniae): ilvD (B5XZ01)
- Kocuria rhizophila (strain ATCC 9341 / DSM 348 / NBRC 103217 / DC2201): ilvD (B2GLR9)
- Koribacter versatilis (strain Ellin345): ilvD (Q1ILZ0)
- Lachnoclostridium phytofermentans (strain ATCC 700394 / DSM 18823 / ISDg) (Clostridium phytofermentans): ilvD (A9KT71)
- Lachnospira eligens (strain ATCC 27750 / DSM 3376 / VPI C15-48 / C15-B4) (Eubacterium eligens): ilvD (C4Z566)
- Lactococcus lactis subsp. cremoris (strain MG1363): ilvD (A2RKQ9)
- Lactococcus lactis subsp. cremoris (strain SK11): ilvD (Q02YY5)
- Lactococcus lactis subsp. lactis (strain IL1403) (Streptococcus lactis): ilvD (Q02139)
- Leifsonia xyli subsp. xyli (strain CTCB07): ilvD (Q6AEN9)
- Leptospira borgpetersenii serovar Hardjo-bovis (strain JB197): ilvD (Q04RA5)
- Leptospira borgpetersenii serovar Hardjo-bovis (strain L550): ilvD (Q053H5)
- Leptospira interrogans serogroup Icterohaemorrhagiae serovar Lai (strain 56601): ilvD (Q8F219)
- Leptospira interrogans serogroup Icterohaemorrhagiae serovar copenhageni (strain Fiocruz L1-130): ilvD (Q72TC0)
- Leptothrix cholodnii (strain ATCC 51168 / LMG 8142 / SP-6) (Leptothrix discophora (strain SP-6)): ilvD (B1Y816)
- Leuconostoc mesenteroides subsp. mesenteroides (strain ATCC 8293 / DSM 20343 / BCRC 11652 / CCM 1803 / JCM 6124 / NCDO 523 / NBRC 100496 / NCIMB 8023 / NCTC 12954 / NRRL B-1118 / 37Y): ilvD (Q03UL2)
- Listeria innocua serovar 6a (strain ATCC BAA-680 / CLIP 11262): ilvD (Q92A32)
- Listeria monocytogenes serotype 4a (strain HCC23): ilvD (B8DBU8)
- Listeria monocytogenes serotype 4b (strain CLIP80459): ilvD (C1KWS7)
- Listeria monocytogenes serotype 4b (strain F2365): ilvD (Q71Y38)
- Listeria monocytogenes serovar 1/2a (strain ATCC BAA-679 / EGD-e): ilvD (Q8Y5S2)
- Listeria welshimeri serovar 6b (strain ATCC 35897 / DSM 20650 / CCUG 15529 / CIP 8149 / NCTC 11857 / SLCC 5334 / V8): ilvD (A0AK88)
- Macrococcoides caseolyticum (strain JCSC5402) (Macrococcus caseolyticus): ilvD (B9EBF6)
- Magnetococcus marinus (strain ATCC BAA-1437 / JCM 17883 / MC-1): ilvD (A0L8Q3)
- Mannheimia succiniciproducens (strain KCTC 0769BP / MBEL55E): ilvD (Q65QD4)
- Maridesulfovibrio salexigens (strain ATCC 14822 / DSM 2638 / NCIMB 8403 / VKM B-1763) (Desulfovibrio salexigens): ilvD (C6BUM7)
- Marinomonas sp. (strain MWYL1): ilvD (A6W1Q9)
- Mesorhizobium japonicum (strain LMG 29417 / CECT 9101 / MAFF 303099) (Mesorhizobium loti (strain MAFF 303099)): ilvD1 (Q98BZ8), ilvD2 (Q98LB3)
- Metallosphaera sedula (strain ATCC 51363 / DSM 5348 / JCM 9185 / NBRC 15509 / TH2): ilvD (A4YEN4)
- Methanobrevibacter smithii (strain ATCC 35061 / DSM 861 / OCM 144 / PS): ilvD (A5UML4)
- Methanocaldococcus jannaschii (strain ATCC 43067 / DSM 2661 / JAL-1 / JCM 10045 / NBRC 100440) (Methanococcus jannaschii): ilvD (Q58672)
- Methanococcoides burtonii (strain DSM 6242 / NBRC 107633 / OCM 468 / ACE-M): ilvD (Q12TW7)
- Methanococcus aeolicus (strain ATCC BAA-1280 / DSM 17508 / OCM 812 / Nankai-3): ilvD (A6UUU2)
- Methanococcus maripaludis (strain C5 / ATCC BAA-1333): ilvD (A4FZM0)
- Methanococcus maripaludis (strain C6 / ATCC BAA-1332): ilvD (A9A6N6)
- Methanococcus maripaludis (strain C7 / ATCC BAA-1331): ilvD (A6VIV7)
- Methanococcus maripaludis (strain DSM 14266 / JCM 13030 / NBRC 101832 / S2 / LL): ilvD (Q6M0F3)
- Methanococcus vannielii (strain ATCC 35089 / DSM 1224 / JCM 13029 / OCM 148 / SB): ilvD (A6URV4)
